Type: protein family
Organism: Homo sapiens

Targets:
- [this protein family] up-regulates Microtubule_polimerization (phenotype) (indirect). PMID 28347630

Regulator: Tubulin
Identifier: SIGNOR-PF46
Members: TUBB4A, TUBB, TUBA3C, TUBA3D, TUBG1, TUBA1B, TUBA4A, TUBB4B, TUBB3, TUBB8, TUBA3E, TUBA1A, TUBA1C, TUBB6, TUBB2B, TUBB1, TUBA8